# Cyclic AMP-responsive element-binding protein 1 (gene CREB1, UniProt P16220, HMDBP02133, locus 2q34); also called CREB-1, cAMP-responsive element-binding protein 1

Organism: Homo sapiens
Location: Nucleus
General function: Involved in sequence-specific DNA binding transcription factor activity
Specific function: This protein binds the cAMP response element (CRE), a sequence present in many viral and cellular promoters. CREB stimulates transcription on binding to the CRE. Transcription activation is enhanced by the TORC coactivators which act independently of Ser-133 phosphorylation. Implicated in synchronization of circadian rhythmicity
Domains: bZIP_1 (PF00170), pKID (PF02173)

## Associated metabolites
Cyclic AMP; Magnesium; Adenosine monophosphate; Naloxone (PMID 12956944, 12969258, 14653953, 15953421, 16417577)

## Pathways
Excitatory Neural Signalling Through 5-HTR 4 and Serotonin (SMP00309); Excitatory Neural Signalling Through 5-HTR 6 and Serotonin (SMP00312); Excitatory Neural Signalling Through 5-HTR 7 and Serotonin (SMP00311); Intracellular Signalling Through Adenosine Receptor A2a and Adenosine (SMP00320); Intracellular Signalling Through Adenosine Receptor A2b and Adenosine (SMP00321); Intracellular Signalling Through FSH Receptor and Follicle Stimulating Hormone (SMP00333); Intracellular Signalling Through Histamine H2 Receptor and Histamine (SMP00335); Intracellular Signalling Through LHCGR Receptor and Luteinizing Hormone/Choriogonadotropin (SMP00338)

## Gene Ontology
Component: nucleus; intracellular membrane-bounded organelle; membrane-bounded organelle; organelle
Function: sequence-specific dna binding; sequence-specific dna binding transcription factor activity; protein dimerization activity; binding; nucleic acid binding; protein binding; dna binding
Process: regulation of transcription, dna-dependent; regulation of transcription; regulation of gene expression; regulation of macromolecule metabolic process; regulation of metabolic process; regulation of biological process; biological regulation

## References
PMID 15489334, PMID 19690332, PMID 17525332, PMID 2142528, PMID 2196176, PMID 1966745, PMID 2974179, PMID 1831258, PMID 8381074, PMID 1827531, PMID 1386673, PMID 7608156, PMID 14536081, PMID 14506290, PMID 15454081, PMID 16325578, PMID 16908542, PMID 17724745